Equation: L-galactose + NADP(+) = L-galactono-1,5-lactone + NADPH + H(+)
Left side:
- L-galactose [L-galactopyranose]: CHEBI:37619; formula C6H12O6, charge 0; SMILES OC[C@@H]1OC(O)[C@@H](O)[C@H](O)[C@@H]1O
- NADP(+) [NADP(3−)]: CHEBI:58349; formula C21H25N7O17P3, charge -3; SMILES NC(=O)c1ccc[n+]([C@@H]2O[C@H](COP(=O)([O-])OP(=O)([O-])OC[C@H]3O[C@@H](n4cnc5c(N)ncnc54)[C@H](OP(=O)([O-])[O-])[C@@H]3O)[C@@H](O)[C@H]2O)c1
Right side:
- L-galactono-1,5-lactone: CHEBI:182410; formula C6H10O6, charge 0; SMILES O=C1O[C@@H](CO)[C@@H](O)[C@@H](O)[C@@H]1O
- NADPH [NADPH(4−)]: CHEBI:57783; formula C21H26N7O17P3, charge -4; SMILES NC(=O)C1=CN([C@@H]2O[C@H](COP(=O)([O-])OP(=O)([O-])OC[C@H]3O[C@@H](n4cnc5c(N)ncnc54)[C@H](OP(=O)([O-])[O-])[C@@H]3O)[C@@H](O)[C@H]2O)C=CC1
- H(+) [hydron]: CHEBI:15378; formula H, charge 1; SMILES [H+]
Reaction SMILES (left to right): OC[C@@H]1OC(O)[C@@H](O)[C@H](O)[C@@H]1O.NC(=O)C1=CC=C[N+]([C@@H]2O[C@H](COP(=O)([O-])OP(=O)([O-])OC[C@H]3O[C@@H](N4C=NC5=C4N=CN=C5N)[C@H](OP(=O)([O-])[O-])[C@@H]3O)[C@@H](O)[C@H]2O)=C1>>O=C1O[C@@H](CO)[C@@H](O)[C@@H](O)[C@@H]1O.NC(=O)C1=CN([C@@H]2O[C@H](COP(=O)([O-])OP(=O)([O-])OC[C@H]3O[C@@H](N4C=NC5=C4N=CN=C5N)[C@H](OP(=O)([O-])[O-])[C@@H]3O)[C@@H](O)[C@H]2O)C=CC1.[H+]
Status: approved, chemically balanced.

Enzymes curated in Swiss-Prot (1 proteins, 1 organisms):
- Phocaeicola vulgatus (strain ATCC 8482 / DSM 1447 / JCM 5826 / CCUG 4940 / NBRC 14291 / NCTC 11154) (Bacteroides vulgatus): lgaA (A6KWY2; physiological direction left-to-right; experimental; PMID:24963813)

Literature: PMID:24963813

Enzyme classification: EC 1.1.1.445, Oxidoreductases; Acting on the CH-OH group of donors; With NAD(+) or NADP(+) as acceptor
Cross-references: MetaCyc RXN-15924
Rhea entry RHEA:87079.
